Pathway figure: Cartoon depicts IL-15 mediated activation of the PI3K/ERK1/2 and JAK1/STAT3 pathways
Paper: IL-15: A novel pro-survival signaling pathway in cardiomyocytes. Yerem Yeghiazarians, et al. J Cardiovasc Pharmacol. ;63(5):406-411. PMC4115639, F4
Candidate Homo sapiens genes, from OCR of the figure and alias matching: JAK1, STAT3, IL15RA, IL2RB

Caption: The cartoon depicts IL-15 mediated activation of the PI3K/ERK1/2 and JAK1/STAT3 pathways. The addition of wortmannin inhibits the activation of PI3K and the addition of WP1066 inhibits the activation of STAT3. Note that the binding affinity of IL-15 to each receptor is unknown.
